Glycerophospholipid metabolism in Saccharomyces cerevisiae S288C
Subsystem of OptFlux repository model iTO977, a genome-scale metabolic model of Saccharomyces cerevisiae S288C. It holds 1 reaction and 1 gene.

- phosphatidylglycerol_C8H13O10PR2 -> sn-glycerol 3-phosphate_C3H9O6P + diacylglycerol in the mitochondrion. Phosphatidyl Glycerol phospholipase C; (EC 3.1.4.2), encoded by PGC1.